Reaction: UDP (MNXM1102128) + H(+) (MNXM1) + 13-(beta-D-glucosyloxy)docosanoate (MNXM3788) = UDP-alpha-D-glucose (MNXM1364019) + 13-hydroxydocosanoate (MNXM4252)
Mass and charge balanced.

The same reaction in each source database:
- KEGG: UDP-glucose + 13-Hydroxydocosanoic acid <=> UDP + 13-beta-D-Glucosyloxydocosanoate
- MetaCyc: UDP-alpha-D-glucose + 13-hydroxydocosanoate => 13-beta-D-glucosyloxydocosanoate + UDP + H+
- Rhea: 13-hydroxydocosanoate + UDP-alpha-D-glucose = 13-(beta-D-glucosyloxy)docosanoate + UDP + H(+)
- ModelSEED: UDP-glucose + 13-Hydroxydocosanoate = UDP + 13-beta-D-Glucosyloxydocosanoate
- ModelSEED: 13-Hydroxydocosanoate + UDP-GLUCOSE = UDP + 13-beta-D-Glucosyloxydocosanoate

Names: UDPglucose:13-hydroxydocosanoate 13-beta-D-glucosyltransferase; 13-glucosyloxydocosanoate 2'-beta-glucosyltransferase; 13-hydroxydocosanoate 13-beta-glucosyltransferase; R04127; UDP-glucose-13-hydroxydocosanoate glucosyltransferase; UDP-glucose:13-hydroxydocosanoate 13-beta-D-glucosyltransferase; UDP-glucose:13-hydroxydocosanoic acid glucosyltransferase; uridine diphosphoglucose-hydroxydocosanoate glucosyltransferase; HYDROXYDOCOSANOATE-TRANS-RXN.c
EC numbers: 2.4.1.158 (13-hydroxydocosanoate 13-beta-glucosyltransferase)
Source identifiers: KEGG R04127, MetaCyc HYDROXYDOCOSANOATE-TRANS-RXN, Rhea 22316, ModelSEED rxn02880, ModelSEED rxn19914
MetaNetX MNXR152090
